Collagen biosynthesis in Caenorhabditis elegans
Subsystem of Yilmaz2016 - Genome scale metabolic model - Caenorhabditis elegans (iCEL1273) (BioModels MODEL1604210000), a genome-scale metabolic model of Caenorhabditis elegans. It holds 9 reactions and 19 genes.

1. Procollagen synthesis (unmodified protein)
   2 GTP + 0.324 ATP + 2.324 H2O + 0.072072 L-Alanyl-tRNA(Ala) + 0.048116 L-Arginyl-tRNA(Arg) + 0.033015 L-Asparaginyl-tRNA(Asn) + 0.049284 L-Aspartyl-tRNA(Asp) + 0.027047 L-Cysteinyl-tRNA(Cys) + 0.049537 L-Glutamyl-tRNA(Glu) + 0.046288 L-Glutaminyl-tRNA(Gln) + 0.195952 Glycyl-tRNA(Gly) + 0.014203 L-Histidyl-tRNA(His) + 0.027694 L-Isoleucyl-tRNA(Ile) + 0.033232 L-Leucyl-tRNA(Leu) + 0.036365 L-Lysine-tRNA (Lys) + 0.017249 L-Methionyl-tRNA (Met) + 0.017276 L-Phenylalanyl-tRNA(Phe) + 0.167533 L-Prolyl-tRNA(Pro) + 0.051072 L-Seryl-tRNA(Ser) + 0.042924 L-Threonyl-tRNA(Thr) + 0.004785 L-Tryptophanyl-tRNA(Trp) + 0.022921 L-Tyrosyl-tRNA(Tyr) + 0.043435 L-Valyl-tRNA(Val) → 0.921682 Procollagen (unmodified portion) + 0.006239 Procollagen L-lysine (to be modified) + 0.072079 Procollagen L-proline (to be modified) + 2 GDP + 0.324 ADP + 2.324 H+ + 2.324 Phosphate + 0.072072 tRNA(Ala) + 0.048116 tRNA(Arg) + 0.033015 tRNA(Asn) + 0.049284 tRNA(Asp) + 0.027047 tRNA(Cys) + 0.049537 tRNA (Glu) + 0.046288 tRNA(Gln) + 0.195952 tRNA(Gly) + 0.014203 tRNA(His) + 0.027694 tRNA(Ile) + 0.033232 tRNA(Leu) + 0.036365 tRNA(Lys) + 0.017249 tRNA(Met) + 0.017276 tRNA(Phe) + 0.167533 tRNA(Pro) + 0.051072 tRNA(Ser) + 0.042924 tRNA(Thr) + 0.004785 tRNA(Trp) + 0.022921 tRNA(Tyr) + 0.043435 tRNA(Val)  (cytosol)

2. Procollagen-L-proline,2-oxoglutarate:oxygen oxidoreductase (4-hydroxylating)
   2-Oxoglutarate + O2 + Procollagen L-proline (to be modified) → Procollagen trans-4-hydroxy-L-proline + CO2 + Succinate  (cytosol)
   Genes: C14E2.4 or Y43F8B.19 or dpy-18 or phy-2 or phy-3 or phy-4

3. Protein lysine,2-oxoglutarate:oxygen oxidoreductase (5-hydroxylating)
   2-Oxoglutarate + O2 + Procollagen L-lysine (to be modified) ⇌ CO2 + Procollagen 5-hydroxy-L-lysine + Succinate  (cytosol)
   Genes: let-268

4. Procollagen synthesis (modified protein)
   0.921682 Procollagen (unmodified portion) + 0.006239 Procollagen 5-hydroxy-L-lysine + 0.072079 Procollagen trans-4-hydroxy-L-proline → Procollagen (modified protein)  (cytosol)

5. Procollagen registration
   Procollagen (modified protein) → Procollagen (with di-Sulfide bridges for registration)  (cytosol)
   Genes: pdi-1 or pdi-2 or pdi-3 or pdi-6 or C14B9.2 or M04D5.1 or Y49E10.4 or ZK973.11

6. Procollagen trimerization
   3 Procollagen (with di-Sulfide bridges for registration) → Procollagen (trimerized)  (cytosol)
   Genes: TBD

7. Tropocollagen formation
   Procollagen (trimerized) → 0.99814 Tropocollagen + 0.00186 Tropocollagen L-tyrosine (to be cross-linked)  (cytosol)
   Genes: dpy-31 and bli-4

8. Collagen formation
   0.99814 Tropocollagen + 0.00186 Tropocollagen L-tyrosine (cross-linked) → Collagen  (cytosol)

9. Tropocollagen crosslinking by dual oxidase
   2 Tropocollagen L-tyrosine (to be cross-linked) + NADPH + H+ + O2 → 2 Tropocollagen L-tyrosine (cross-linked) + NADP+ + 2 H2O  (cytosol)
   Genes: bli-3